Curated chemical-gene interactions, Comparative Toxicogenomics Database
Organism: Rattus norvegicus

Interactions in context:
- the compound inhibits the reaction [1-Methyl-4-phenylpyridinium results in increased activity of CASP3 protein] (PMID 12523938)
- the compound inhibits the reaction [ferrous sulfate results in increased activity of [CHUK protein binds to IKBKB protein]] (PMID 17172471)
- the compound inhibits the reaction [Iron results in increased activity of [CHUK protein binds to IKBKB protein]] (PMID 17172471)

Effects on cell and tissue processes:
- the compound inhibits the reaction [1-Methyl-4-phenylpyridinium results in increased positive regulation of apoptotic process], in Cerebellum, Neurons, Cells, Cultured (PMID 12523938)
- the compound inhibits the reaction [1-Methyl-4-phenylpyridinium results in increased positive regulation of hydrogen peroxide biosynthetic process], in Cerebellum, Neurons, Cells, Cultured (PMID 12523938)

Compound: N,N'-bis(2-hydroxybenzyl)ethylenediamine-N,N'-diacetic acid (MeSH C037740)
